Pathway figure: HQUP@TF127 hydrogel for periodontitis treatment
Paper: Smart Gated Hollow Mesoporous Silica Hydrogel for Targeting Endoplasmic Reticulum Stress and Promoting Periodontal Tissue Regeneration. Guichun Wang, et al. Adv Sci (Weinh). 2025 Nov;12(43). PMC12631824, S1

Caption: Schematic diagram of the HQUP@TF127 hydrogel for periodontitis treatment. HM was amino‐functionalized using APTES to enhance its reactivity and subsequently loaded with quercetin. The ROS‐responsive mPEG‐TK facilitated targeted release of quercetin in oxidative microenvironments. Concurrently, F127 conjugated with 4‐terpineol formed a thermoresponsive antibacterial matrix. The HQUP@TF127 hydrogel effectively scavenged excess ROS, restored cellular homeostasis by inhibiting the PERK‐GRP78 endoplasmic reticulum stress pathway, and mitigated mitochondrial calcium overload, thus interrupting the p53‐dependent apoptotic cascade. Additionally, it enhanced the osteogenic differentiation capacity of PDLSCs, thereby creating a supportive microenvironment for periodontal tissue regeneration
